Pathway: polypeptide chain elongation
Organism: Desulfitobacterium hafniense (strain DSM 10664 / DCB-2)

Class: Protein biosynthesis

Member: Elongation factor P, gene efp (Dhaf_3519), UniProt B8FQ76
  Location: Cytoplasm
  Function: Involved in peptide bond synthesis. Stimulates efficient translation and peptide-bond synthesis on native or reconstituted 70S ribosomes in vitro. Probably functions indirectly by altering the affinity of the ribosome for aminoacyl-tRNA, thus increasing their reactivity as acceptors for peptidyl transferase.
  Evidence for the pathway: by sequence model
